phosphatidylserine biosynthesis I
Source: HumanCyc, through Pathway Commons. Organism: Homo sapiens.
These relations were computed from reaction records, so a cited paper may support only one of the underlying steps.

Binary relations derived from the pathway's reactions:
- 1,2-diacyl-sn-glycero-3-phosphocholine(1+) is consumed under control of PTDSS1 [PMID 19014349].
- L-serine zwitterion is consumed under control of PTDSS1 [PMID 9642289, 19014349].
- 1,2-diacyl-sn-glycero-3-phosphocholine(1+) is used to produce 3-sn-phosphatidyl-L-serine; choline [PMID 8530346, 9395408, 9582313, 11481335].
- L-serine zwitterion is used to produce 3-sn-phosphatidyl-L-serine, choline [PMID 9642289, 19014349].
- PTDSS1 controls production of 3-sn-phosphatidyl-L-serine, choline [PMID 9642289, 19014349].
- 1,2-diacyl-sn-glycero-3-phosphocholine(1+) reacts with L-serine zwitterion.

Genes (1): PTDSS1
Small molecules (4): 1,2-diacyl-sn-glycero-3-phosphocholine(1+); 3-sn-phosphatidyl-L-serine; L-serine zwitterion; choline